Ortholog: inositol 3-alpha-galactosyltransferase
KEGG ortholog K18819
Symbol: GOLS
EC: 2.4.1.123

Reactions catalysed:
- UDP-alpha-D-galactose + myo-Inositol <=> UDP + alpha-D-Galactosyl-(1->3)-1D-myo-inositol (R01192)
- UDP-D-galactose + myo-Inositol <=> UDP + Galactinol (R06214)

Pathways:
- Galactose metabolism (map00052)
- Metabolic pathways (map01100)

Functional classification:
- Enzymes > 2. Transferases > 2.4  Glycosyltransferases > 2.4.1  Hexosyltransferases > 2.4.1.123  inositol 3-alpha-galactosyltransferase
- Glycosyltransferase reactions [br08203.html] > Galactosyltransferase reactions

Genes in model organisms:
- Arabidopsis thaliana (thale cress): GolS3, GolS2, GolS7, GolS4, GolS1, GolS6, GolS5, GolS10
- Oryza sativa japonica (Japanese rice): 4332654, 4344351

Cross-references:
- GO: 0047216
- CAZy: GT8

References:
- Taji T et al. Important roles of drought- and cold-inducible genes for galactinol synthase in stress tolerance in Arabidopsis thaliana. Plant J 29:417-26 (2002) doi:10.1046/j.0960-7412.2001.01227.x
